Pathway: nitrate reduction (denitrification)
Organism: Pseudomonas aeruginosa (strain ATCC 15692 / DSM 22644 / CIP 104116 / JCM 14847 / LMG 12228 / 1C / PRS 101 / PAO1)

Class: Nitrogen metabolism

Sub-pathway: dinitrogen from nitrate
Step 3 of 4: Nitric oxide reductase subunit B, gene norB (PA0524), UniProt Q59647, EC 1.7.2.5
  nitrous oxide + 2 Fe(III)-[cytochrome c] + H2O = 2 nitric oxide + 2 Fe(II)-[cytochrome c] + 2 H(+) [RHEA:30211]
  Location: Cell membrane; Multi-pass membrane protein
Step 4 of 4: Nitrous-oxide reductase, gene nosZ (PA3392), UniProt Q9HYL2, EC 1.7.2.4
  N2 + 2 Fe(III)-[cytochrome c] + H2O = nitrous oxide + 2 Fe(II)-[cytochrome c] + 2 H(+) [RHEA:43108]
  Cofactors: binuclear copper center (CuA), [4Cu-S] cluster, Ca(2+)
  Location: Periplasm
  Function: Nitrous-oxide reductase is part of a bacterial respiratory system which is activated under anaerobic conditions in the presence of nitrate or nitrous oxide.
